A lipid-related gene of Homo sapiens (LIPID MAPS Proteome Database).

EC Number: 3.1.3.36
Summary: This gene encodes a phosphoinositide phosphatase that regulates levels of membrane phosphatidylinositol-4,5-bisphosphate. As such, expression of this enzyme may affect synaptic transmission and membrane trafficking. Multiple transcript variants encoding different isoforms have been found for this gene. [provided by RefSeq, Sep 2011]
Catalytic Activity: 1-phosphatidyl-1D-myo-inositol 4,5- bisphosphate + H(2)O = 1-phosphatidyl-1D-myo-inositol 4-phosphate + phosphate.
Disease: Parkinson disease 20, early-onset (PARK20) [MIM
Function: Inositol 5-phosphatase which has a role in clathrin- mediated endocytosis.
Similarity: Belongs to the synaptojanin family.
Similarity: Contains 1 RRM (RNA recognition motif) domain.
Similarity: Contains 1 SAC domain. {ECO
Similarity: In the central section; belongs to the inositol 1,4,5- trisphosphate 5-phosphatase family.
Subcellular Location: Cytoplasm .
Subunit: Interacts with ASH/GRB2. Interacts with PACSIN1, PACSIN2 and PACSIN3 (By similarity). Binds AMPH, SH3GL1, SH3GL2 and SH3GL3. Interacts with MYO1E (via SH3 domain). {ECO
Tissue Specificity: Concentrated at clathrin-coated endocytic intermediates in nerve terminals. Isoform 1 is more enriched than isoform 2 in developing brain as well as non-neuronal cells. Isoform 2 is very abundant in nerve terminals.
BioCyc pathways: 1D-myo-inositol hexakisphosphate biosynthesis II (mammalian)
Reactome pathways: Synthesis of IP2, IP, and Ins in the cytosol; Synthesis of IP3 and IP4 in the cytosol; Synthesis of PIPs at the plasma membrane
GO function: inositol-polyphosphate 5-phosphatase activity (TAS); nucleotide binding (IEA); phosphatidylinositol-4,5-bisphosphate 5-phosphatase activity (IEA); RNA binding (IEA)
GO process: cell death (IEA); inositol phosphate metabolic process (TAS); phosphate-containing compound metabolic process (TAS); phosphatidylinositol biosynthetic process (TAS); phosphatidylinositol dephosphorylation (IEA); phospholipid metabolic process (TAS); positive regulation of synaptic vesicle uncoating (TAS); regulation of synaptic vesicle membrane organization (TAS); small molecule metabolic process (TAS); synaptic vesicle endocytosis (TAS)
GO component: cytosol (TAS)
Domains: Domain of unknown function DUF1866; Endonuclease/exonuclease/phosphatase; Inositol polyphosphate-related phosphatase; Nucleotide-binding alpha-beta plait domain; RNA recognition motif domain; SAC domain

This is SYNJ1, synaptojanin 1 (Homo sapiens).